MNXR95444: Adenylate cyclase, nucleus

Reaction: diphosphate (MNXM11) + 3',5'-cyclic AMP (MNXM243) = ATP (MNXM3)
Mass and charge balanced.
Compounds:
- diphosphate (MNXM11; chebi:33019), HO7P2, charge -3, SMILES [H]OP(=O)([O-])OP(=O)([O-])[O-]
- 3',5'-cyclic AMP (MNXM243; chebi:58165), C10H11N5O6P, charge -1, SMILES NC1=C2N=CN([C@@H]3O[C@@H]4COP(=O)([O-])O[C@H]4[C@H]3O)C2=NC=N1
- ATP (MNXM3; chebi:30616), C10H12N5O13P3, charge -4, SMILES NC1=NC=NC2=C1N=CN2[C@@H]1O[C@H](COP(=O)([O-])OP(=O)([O-])OP(=O)([O-])[O-])[C@@H](O)[C@H]1O
EC numbers: 4.6.1.1 (adenylate cyclase)

The same reaction in each source database:
- BiGG ADECn (Adenylate cyclase, nucleus): Diphosphate + CAMP C10H11N5O6P = ATP C10H12N5O13P3
- BiGG ADNCYC (Adenylate cyclase): CAMP C10H11N5O6P + Diphosphate = ATP C10H12N5O13P3
- KEGG R00089 (ATP diphosphate-lyase (cyclizing; 3',5'-cyclic-AMP-forming)): ATP <=> 3',5'-Cyclic AMP + Diphosphate
- MetaCyc ADENYLATECYC-RXN: ATP => cyclic-AMP + diphosphate
- Rhea 15389: ATP = 3',5'-cyclic AMP + diphosphate
- SABIO-RK 101: ATP = Diphosphate + 3',5'-Cyclic AMP
- ModelSEED rxn00065 (ATP diphosphate-lyase (cyclizing; 3',5'-cyclic-AMP-forming); 3',5'-cyclic AMP synthetase; 3',5'-cyclic-AMP-forming); ATP diphosphate-lyase (cyclizing; ATP diphosphate-lyase (cyclizing); ATP diphosphate-lyase (cyclizing, 3',5'-cyclic-AMP-forming); ATP pyrophosphate-lyase (cyclizing); Adenylate cyclase; R00089; adenyl cyclase; adenylate cyclase; adenylylcyclase): ATP = PPi + H+ + cAMP
- ModelSEED rxn35429 (adenylate cyclase, nucleus; 3',5'-cyclic AMP synthetase; 3',5'-cyclic-AMP-forming); ATP diphosphate-lyase (cyclizing; ATP diphosphate-lyase (cyclizing); ATP diphosphate-lyase (cyclizing, 3',5'-cyclic-AMP-forming); ATP pyrophosphate-lyase (cyclizing); Adenylate cyclase; R_ADECn; adenyl cyclase; adenylate cyclase; adenylylcyclase): ATP = PPi + H+ + cAMP
- VMH ADNCYC: ATP => Diphosphate + 3,5-cyclic AMP(1-)
